enabled by IRC9 Scer
GO-CAM causal activity model. Organism: Saccharomyces cerevisiae S288C.
Gene products: IRC9

Activities:
1. activity of IRC9 [GO_REF:0000015]
   occurs in: cellular_component [GO_REF:0000015]
   part of: mitotic recombination [PMID 18085829]
2. activity of IRC9 [GO_REF:0000015]
   occurs in: cellular_component [GO_REF:0000015]
   part of: replication-born double-strand break repair via sister chromatid exchange [PMID 23357952]